GDP-glucose:1,4-beta-D-glucan 4-beta-D-glucosyltransferase
KEGG reaction R06030

Equation:
1,4-beta-D-Glucan(n+1) + GDP <=> 1,4-beta-D-Glucan(n) + GDP-glucose

Enzymes:
cellulose synthase (GDP-forming) (EC 2.4.1.29)

Comment:
Same as: R02890
